Curated chemical-gene interactions, Comparative Toxicogenomics Database
Organism: Homo sapiens

The compound results in decreased activity of protein:
- MAOA (PMID 2296014)

Compound: salsolidine (MeSH C059665)
